Organism: Homo sapiens

Steps, following the curated links (steps without a link are placed after those that make their inputs):

Step 1: cGMP stimulates Protein Kinase G
Reaction: cGKs + 2 cGMP -> Activated cGMP-dependent protein kinase (PKGs)
Takes place in: cytosol
Protein Kinase G (PKG) is a homodimer held together by a leucine zipper present in the N terminus. Each member of the dimer has two cyclic GMP (cGMP) binding sites, one low affinity and one high affinity. PKG was first described in various arthropods. Mammals have two PKG genes, prkg1 and prkg2, that encode PKG1 (cGKI) and PKG2 (cGKII). The N terminus (the first 90-100 residues) of PKG1 is encoded by two alternatively spliced exons that produce the isoforms PKG1alpha and PKG1beta. Both are cytosolic. PKG1 is present in high concentrations (>0.1 µM) in all smooth muscles, platelets, cerebellum, hippocampus, dorsal root ganglia, neuromuscular endplate, and kidney. PKG1beta is the predominant PKG isoform in platelets. PKG1 is required for the inhibition of platelet activation by NO/cGMP. PKG2 is anchored at the plasma membrane by myristoylation of the N-terminal Gly-2 residue. PKG2 phosphorylates cystic fibrosis transmembrane conductance regulator.
Where:
  cGKs = any of PRKG1-1, PRKG2
  cGMP = 3',5'-cyclic GMP(1-)
  Activated cGMP-dependent protein kinase (PKGs) = complex of cGKs, cGMP
Evidence (PubMed): 10209042, 15545263
Follows, from another pathway: Soluble guanylate cyclase converts GTP to cGMP
Leads to: step 2, step 3

Step 2: PKG1 phosphorylates IRAG:IP3R1 inhibiting IP3-stimulated Ca2+ release
Reaction: IRAG:ITPR1 -> Phosphorylated IRAG:IP3 receptor type 1
Takes place in: platelet dense tubular network membrane
Enzyme or catalyst: cGKs [cytosol], cGMP-dependent protein kinase activity (EC 2.7.11.12)
IRAG, PKG1(cGKI), and IP3 receptor type 1 can be isolated as a complex in human platelets. Phosphorylation of IRAG by PKG1 inhibits IP3 receptor-mediated Ca2+ release, representing the primary mechanism by which NO suppresses platelet activation.
Where:
  IRAG:ITPR1 = complex of ITPR1, IRAG (IRAG1)
  Phosphorylated IRAG:IP3 receptor type 1 = complex of p-S676,S689-MRVI1 (IRAG1), ITPR1
  p-S676,S689-MRVI1 (IRAG1): with O-phospho-L-serine at 676, O-phospho-L-serine at 689
Evidence (PubMed): 16990611

Step 3: PKG1 phosphorylates BK channels
Reaction: BK channel -> BK channel, phosphorylated
Takes place in: plasma membrane
Enzyme or catalyst: cGKs [cytosol], cGMP-dependent protein kinase activity (EC 2.7.11.12)
NO-induced activation of cGMP-dependent protein kinase (PKG) increases the open probability of large conductance Ca2+-activated K+ channels (BK channels) by direct phosphorylation.
Where:
  BK channel = complex of 4 KCNMA1, 4 BK channel beta subunit
  BK channel beta subunit = any of KCNMB1, KCNMB2, KCNMB3, KCNMB4
  BK channel, phosphorylated = complex of 4 BK channel beta subunit, 4 p-S1195-KCNMA1
  p-S1195-KCNMA1: with O-phospho-L-serine at 1195
Evidence (PubMed): 10196172

Step 4: cGMP is degraded by PDEs
Reaction: cGMP -> GMP
Takes place in: cytosol
Enzyme or catalyst: cGMP phosphodiesterases, 3',5'-cyclic-GMP phosphodiesterase activity (EC 3.1.4.35)
Cyclic GMP phosphodiesterase are hydrolases selective for cAMP (PDE4, 7 and 8), cGMP (PDE5, 6 and 9) or able to hydrolyse both cAMP and cGMP (PDE1, 2, 3, 10 and 11). The dual-specificity PDEs allow for cross-regulation of the cAMP and cGMP pathways, e.g. PDE2 can hydrolyse both, but binding of cGMP to the regulatory GAF-B domain increases cAMP affinity and hydrolysis.
PDE2, 3 and 5 are expressed in platelets.
Where:
  GMP = guanosine 5'-monophosphate(2-)
  cGMP phosphodiesterases = any of Phosphodiesterases, cyclic GMP-selective, Phosphodiesterases, dual (cAMP, cGMP) activity
  Phosphodiesterases, cyclic GMP-selective = any of PDE5A, PDE9A
  Phosphodiesterases, dual (cAMP, cGMP) activity = any of PDE1A, PDE1B, PDE2A, PDE10A, PDE11A
Evidence (PubMed): 8557689, 17307970
Follows, from another pathway: Soluble guanylate cyclase converts GTP to cGMP

Members (16): IRAG1, ITPR1, KCNMA1, KCNMB1, KCNMB2, KCNMB3, KCNMB4, PDE10A, PDE11A, PDE1A, PDE1B, PDE2A, PDE5A, PDE9A, PRKG1, PRKG2

Name of the pathway: cGMP effects
Reactome R-HSA-418457

Part of: Nitric oxide stimulates guanylate cyclase

Cyclic guanosine monophosphate (cGMP) is an important secondary messenger synthesized by guanylate cyclases. cGMP has effects on phosphodiesterases (PDE), ion-gated channels, and the cGMP-dependent protein kinases (cGK, Protein Kinase G or PKG). It is involved in regulation of several physiological functions including vasodilation, platelet aggregation and neurotransmission. Elevation of intracellular cGMP activates PKG (Haslam et al. 1999) which regulates several intracellular molecules and pathways including the vasodilator-stimulated phosphoprotein (VASP) (Halbrugge et al. 1990) and the ERK pathway (Hood and Granger 1998, Li et al. 2001). cGMP mediates nitric oxide (NO)-induced vascular smooth muscle relaxation (Furchgott and Vanhoutte 1989). Phosphodiesterase 5 (PDE5) hydrolyzes cGMP; the PDE5 inhibitor sildenafil (Viagra) increases intracellular cGMP and thereby can be used as a treatment for erectile dysfunction (Corbin and Francis 1999). The role of the cGMP and PKG in platelet activation was controversial as increases in platelet cGMP levels were observed in response to both platelet agonists (thrombin, ADP or collagen) and inhibitors (NO donors such as sodium nitroprusside), but it is currently accepted that PKG inhibits platelet activation (Haslam et al. 1999). Consistent with this, nitric oxide (NO) donors that inhibit platelet activation enhance intracellular cGMP (Haslam et al. 1999). cGMP also plays an important stimulatory role in GPIb-IX-mediated platelet activation. Platelet responses to cGMP have been proposed to be biphasic, consisting of an early stimulatory response that promotes platelet activation followed by a delayed platelet inhibition that serves to limit the size of platelet aggregates (Li et al 2003).
Evidence (PubMed): 11522789, 2545495, 10318772, 14597579, 10605732, 9722588, 12526795, 2154470, 7913615